Organism: Mus musculus
Source: PhosphoSitePlus regulatory sites

Modified sites with a known effect (7):
- T48 phosphorylation: AGSEASGtPQARKRQ | function: intracellular localization | process: transcription, induced | PMID 21892182; 34030589
- S61 phosphorylation: RQRLTHLsPEEKALR | domain bZIP_1 | function: intracellular localization | process: apoptosis, induced; transcription, induced | PMID 21892182; 28717189; 34030589
- K257 acetylation: RFDHVYTkPLVLEIP | function: protein degradation | process: apoptosis, induced | note: K257 and 297 mediates hepatic steatosis, apoptosis, and insulin resistance | PMID 31541078
- K276 sumoylation: SQTNVVVkIEEAPLS | function: intracellular localization | process: transcription, inhibited | PMID 20408817; 34421344
- K297 sumoylation: PEFIVSVkKEPLEDD | process: transcription, inhibited | PMID 20408817
- K297 acetylation: PEFIVSVkKEPLEDD | function: protein degradation | process: apoptosis, induced | note: K257 and 297 mediates hepatic steatosis, apoptosis, and insulin resistance | PMID 31541078
- S348 phosphorylation: SPFSDMSsPLGTDHS | function: intracellular localization | note: increased S348 phosphorylation increases sumoylation and inhibits nuclear localization | PMID 34421344

Protein: Xbp1 (X-box binding protein 1)
Protein type: DNA-binding; Transcription factor
UniProt: O35426-2
